Compound: L-Fuculose 1-phosphate
KEGG compound C01099

Properties
  Formula: C6H13O8P
  Exact mass: 244.0348
  Mol weight: 244.14

Reactions
  L-Fuculose 1-phosphate <=> Glycerone phosphate + (S)-Lactaldehyde (R02262, EC 4.1.2.17)
  ATP + L-Fuculose <=> ADP + L-Fuculose 1-phosphate (R03241, EC 2.7.1.51)

Pathways
  Fructose and mannose metabolism (map00051)
  Metabolic pathways (map01100)
  Microbial metabolism in diverse environments (map01120)

Cross-references
  PubChem: 4333
  ChEBI: 16647 6220
  KNApSAcK: C00019651
  J-GLOBAL: J1.419.302B
